microRNA: hsa-miR-187-5p
Species: Mus musculus
Database: miRTarBase
Content: experimentally tested microRNA to target interactions; genes are those of the organism named

Weak evidence from HITS-CLIP聽, PMID 24038734 (2):
Dmpk, Rgs4
